SynGO synapse annotation of LRRTM1
GO-CAM causal activity model. Organism: Homo sapiens.
Rationale: The authors express HRP-fused recombinant LRRTM1 and observe stainging of the synaptic cleft. LRRTM1 is a postsynaptic TM adhesion protein that is known to be able to induce presynaptic differentiation of GLUTergic synapses. The postsynaptic localization is not resolved in these figures (difficult for epitopes/proteins in/around the synaptic cleft) but known from other literature (seen f.i. ticket #737 that shows expression in the postsynapse). This aspect is implicitly acknowledged by the authors since the study uses HPR-tagging of postsynaptic proteins to separate Glut from GABA synapses (Fig.1A). Experimental description: - "Dissociated Rat Neuron Culture" - The species of the overexpressed proteins is not stated. The authors were contacted for additional information (dd. 23/2/2018, [e-mail address]). Author replied: "the genes are: SLITRK3 human LRRTM1: human LRRTM2: human NLGN2A: rat best wishes, Ken Loh Postdoctoral Associate Friedman Lab (formerly Ting lab)"

Annotated activities:
1. activity of LRRTM1 [PMID 27565350]
   occurs in: postsynaptic specialization membrane (part of GABA-ergic synapse (part of cerebral cortex)) [PMID 27565350]

Gene products: LRRTM1